MNXR181648: alcohol dehydrogenase [NAD(P)+]

Reaction: octan-1-ol + NADP(+) = 2-phenylacetaldehyde + NADPH
Not balanced or not checked.
Compounds:
- octan-1-ol (MNXM2410; chebi:16188), C8H18O, charge 0, SMILES CCCCCCCCO
- NADP(+) (MNXM5; chebi:58349), C21H25N7O17P3, charge -3, SMILES NC(=O)C1=CC=C[N+]([C@@H]2O[C@H](COP(=O)([O-])OP(=O)([O-])OC[C@H]3O[C@@H](N4C=NC5=C4N=CN=C5N)[C@H](OP(=O)([O-])[O-])[C@@H]3O)[C@@H](O)[C@H]2O)=C1
- 2-phenylacetaldehyde (MNXM473; chebi:16424), C8H8O, charge 0, SMILES O=CCC1=CC=CC=C1
- NADPH (MNXM738702; chebi:57783), C21H26N7O17P3, charge -4, SMILES NC(=O)C1=CN([C@@H]2O[C@H](COP(=O)([O-])OP(=O)([O-])OC[C@H]3O[C@@H](N4C=NC5=C4N=CN=C5N)[C@H](OP(=O)([O-])[O-])[C@@H]3O)[C@@H](O)[C@H]2O)C=CC1
EC numbers: 1.1.1.71 (alcohol dehydrogenase [NAD(P)(+)])

The same reaction in each source database:
- ModelSEED rxn36328 (alcohol dehydrogenase [NAD(P)+]; ALCOHOL-DEHYDROGENASE-NADP+-RXN.c.metaexp.NADP_NADPH_OCTANOL_PHENYLACETALDEHYDE; alcohol dehydrogenase [NAD(P)]; alcohol:NAD(P)+ oxidoreductase; aldehyde reductase (NADPH/NADH); retinal reductase): NADP + 1-Octanol = NADPH + 9 H+ + alpha-Tolualdehyde
